MNXR158783: Steryl-Ester Acylhydrolase

Reaction: Cholesterol-Ester-13-Eicose + H2O = (Z)-icos-13-enoic acid + cholesterol
Not balanced or not checked.
Compounds:
- Cholesterol-Ester-13-Eicose (MNXM1092242; biggM:M01463)
- H2O (WATER; mnx:WATER), H2O, charge 0, SMILES [H]O[H]
- (Z)-icos-13-enoic acid (MNXM24465; chebi:134479), C20H38O2, charge 0, SMILES CCCCCC/C=C\CCCCCCCCCCCC(=O)O
- cholesterol (MNXM726122; chebi:16113), C27H46O, charge 0, SMILES CC(C)CCC[C@@H](C)[C@H]1CC[C@H]2[C@@H]3CC=C4C[C@@H](O)CC[C@]4(C)[C@H]3CC[C@]12C

The same reaction in each source database:
- BiGG HMR_3706 (Steryl-Ester Acylhydrolase): H+ + Chsterol c + 13Z-Eicosenoic Acid = H2O H2O + Cholesterol-Ester-13-Eicose
